Curated chemical-gene interactions, Comparative Toxicogenomics Database (part 11 of 16)
Organism: Mus musculus

- [NFE2L2 protein affects the susceptibility to sulforaphane] which affects the susceptibility to the compound deficiency (PMID 30096613)
- NFE2L2 protein inhibits the reaction [[the compound deficiency co-treated with the compound] results in increased expression of SULT1E1 mRNA] (PMID 25922074)
- NFE2L2 protein inhibits the reaction [[the compound deficiency co-treated with the compound] results in increased expression of SULT1E1 protein] (PMID 25922074)
- [the compound deficiency co-treated with the compound] results in increased activity of NFE2L2 protein (PMID 31837296)
- [the compound deficiency co-treated with the compound] results in increased expression of NFE2L2 protein (PMID 25922074)
- the compound deficiency results in increased expression of and affects the localization of NFE2L2 protein (PMID 33111559, 39038764)
- PHLPP2 protein affects the reaction [the compound deficiency results in increased expression of NFE2L2 protein] (PMID 31610156)
- PHLPP2 protein inhibits the reaction [the compound deficiency results in increased expression of NFE2L2 mRNA] (PMID 31610156)
- SB 216763 inhibits the reaction [SGMS2 protein inhibits the reaction [the compound deficiency results in increased expression of and affects the localization of NFE2L2 protein]] (PMID 33111559)
- SB 216763 promotes the reaction [the compound deficiency affects the localization of NFE2L2 protein] (PMID 33111559)
- SGMS2 protein affects the reaction [the compound deficiency affects the localization of NFE2L2 protein] (PMID 33111559)
- SGMS2 protein inhibits the reaction [the compound deficiency results in increased expression of and affects the localization of NFE2L2 protein] (PMID 33111559)
- sulforaphane inhibits the reaction [the compound affects the localization of NFE2L2 protein] (PMID 30529165)
- sulforaphane inhibits the reaction [the compound deficiency results in decreased expression of NFE2L2 protein] (PMID 30096613)
- TWS 119 inhibits the reaction [PHLPP2 protein inhibits the reaction [the compound deficiency results in increased expression of NFE2L2 mRNA]] (PMID 31610156)
- wedelolactone inhibits the reaction [the compound results in decreased expression of NFE2L2 protein] (PMID 39110510)
- NFKB1 protein inhibits the reaction [SOD1 protein promotes the reaction [[the compound deficiency co-treated with Glucose deficiency] results in increased expression of PTGS2 protein]] (PMID 16395278)
- [the compound deficiency co-treated with Glucose deficiency] results in increased expression of NFKB1 protein (PMID 16395278)
- SOD1 protein inhibits the reaction [[the compound deficiency co-treated with Glucose deficiency] results in increased expression of and results in increased activity of NFKB1 protein] (PMID 16395278)
- [Blood Glucose deficiency co-treated with the compound deficiency] results in increased phosphorylation of NFKBIA protein (PMID 29560022)
- HU 308 inhibits the reaction [[Blood Glucose deficiency co-treated with the compound deficiency] results in increased phosphorylation of NFKBIA protein] (PMID 29560022)
- iodopravadoline inhibits the reaction [peoniflorin inhibits the reaction [[Blood Glucose deficiency co-treated with the compound deficiency] results in increased phosphorylation of NFKBIA protein]] (PMID 29560022)
- iodopravadoline promotes the reaction [[Blood Glucose deficiency co-treated with the compound deficiency] results in increased phosphorylation of NFKBIA protein] (PMID 29560022)
- [the compound deficiency co-treated with Glucose deficiency] results in increased degradation of NFKBIA protein (PMID 21925195)
- [the compound deficiency co-treated with Glucose deficiency] results in increased phosphorylation of and results in increased degradation of NFKBIA protein (PMID 16395278)
- peoniflorin inhibits the reaction [[Blood Glucose deficiency co-treated with the compound deficiency] results in increased phosphorylation of NFKBIA protein] (PMID 29560022)
- Prodigiosin inhibits the reaction [[the compound deficiency co-treated with Glucose deficiency] results in increased degradation of NFKBIA protein] (PMID 21925195)
- prolinedithiocarbamate inhibits the reaction [[the compound deficiency co-treated with Glucose deficiency] results in increased degradation of NFKBIA protein] (PMID 21925195)
- NGFR protein results in increased susceptibility to the compound (PMID 11463606)
- the compound inhibits the reaction [the compound deficiency results in increased expression of NIPA1 mRNA] (PMID 22629407)
- Simvastatin inhibits the reaction [the compound deficiency results in increased expression of NLGN3 mRNA] (PMID 16373842)
- [Blood Glucose deficiency co-treated with the compound deficiency] results in increased expression of NOS2 protein (PMID 29560022)
- HU 308 inhibits the reaction [[Blood Glucose deficiency co-treated with the compound deficiency] results in increased expression of NOS2 protein] (PMID 29560022)
- iodopravadoline inhibits the reaction [peoniflorin inhibits the reaction [[Blood Glucose deficiency co-treated with the compound deficiency] results in increased expression of NOS2 protein]] (PMID 29560022)
- iodopravadoline promotes the reaction [[Blood Glucose deficiency co-treated with the compound deficiency] results in increased expression of NOS2 protein] (PMID 29560022)
- N-(N-(3,5-difluorophenacetyl)alanyl)phenylglycine tert-butyl ester inhibits the reaction [the compound deficiency results in increased expression of NOS2 protein] (PMID 24223152)
- [the compound deficiency co-treated with Glucose deficiency] results in increased expression of NOS2 protein (PMID 21925195)
- peoniflorin inhibits the reaction [[Blood Glucose deficiency co-treated with the compound deficiency] results in increased expression of NOS2 protein] (PMID 29560022)
- Prodigiosin inhibits the reaction [[the compound deficiency co-treated with Glucose deficiency] results in increased expression of NOS2 protein] (PMID 21925195)
- prolinedithiocarbamate inhibits the reaction [[the compound deficiency co-treated with Glucose deficiency] results in increased expression of NOS2 protein] (PMID 21925195)
- Valsartan inhibits the reaction [the compound deficiency results in increased phosphorylation of NOS3 protein] (PMID 18436887)
- N-(N-(3,5-difluorophenacetyl)alanyl)phenylglycine tert-butyl ester inhibits the reaction [the compound deficiency affects the localization of NOTCH1 protein modified form] (PMID 24223152)
- N-(N-(3,5-difluorophenacetyl)alanyl)phenylglycine tert-butyl ester promotes the reaction [the compound deficiency results in increased expression of NOTCH1 protein] (PMID 24223152)
- Rosiglitazone inhibits the reaction [the compound deficiency results in increased expression of NOX4 mRNA] (PMID 19520921)
- SRT1720 inhibits the reaction [the compound results in decreased expression of NOX4 mRNA] (PMID 35848756)
- SRT1720 inhibits the reaction [the compound results in decreased expression of NOX4 protein] (PMID 35848756)
- [the compound deficiency co-treated with Blood Glucose deficiency] results in increased expression of NPPA mRNA (PMID 28373008)
- SRT1720 inhibits the reaction [the compound results in increased expression of NPPA mRNA] (PMID 35848756)
- [the compound deficiency co-treated with Blood Glucose deficiency] results in increased expression of NPPB mRNA (PMID 28373008)
- SRT1720 inhibits the reaction [the compound results in increased expression of NPPB mRNA] (PMID 35848756)
- beta-Naphthoflavone affects the reaction [the compound results in increased expression of NQO1 mRNA] (PMID 21745492)
- beta-Naphthoflavone promotes the reaction [the compound results in increased expression of NQO1 mRNA] (PMID 29180065)
- beta-Naphthoflavone promotes the reaction [the compound results in increased expression of NQO1 protein] (PMID 29180065)
- [beta-Naphthoflavone results in increased expression of NQO1 protein] which results in decreased susceptibility to the compound (PMID 28201809)
- Omeprazole inhibits the reaction [the compound results in increased expression of NQO1 mRNA] (PMID 26272953)
- Omeprazole inhibits the reaction [the compound results in increased expression of NQO1 protein] (PMID 26272953)
- [the compound deficiency co-treated with Glucose deficiency] results in increased expression of NQO1 mRNA (PMID 29457851)
- [the compound deficiency co-treated with the compound] results in increased expression of NQO1 mRNA (PMID 25922074, 31837296)
- the compound inhibits the reaction [beta-Naphthoflavone results in increased expression of NQO1 protein] (PMID 29180065)
- the compound promotes the reaction [beta-Naphthoflavone results in increased expression of NQO1 mRNA] (PMID 29180065)
- PHLPP2 protein inhibits the reaction [the compound deficiency results in increased expression of NQO1 mRNA] (PMID 31610156)
- [Quercetin co-treated with the compound] results in increased expression of NQO1 mRNA (PMID 29432836)
- [Quercetin co-treated with the compound] results in increased expression of NQO1 protein (PMID 29432836)
- sulforaphane inhibits the reaction [the compound deficiency results in decreased expression of NQO1 mRNA] (PMID 30096613)
- sulforaphane inhibits the reaction [the compound deficiency results in decreased expression of NQO1 protein] (PMID 30096613)
- Simvastatin inhibits the reaction [the compound deficiency results in increased expression of NR1D1 mRNA] (PMID 16373842)
- [Blood Glucose deficiency co-treated with the compound deficiency] results in decreased expression of NRF1 protein (PMID 28477916)
- genipin inhibits the reaction [[Blood Glucose deficiency co-treated with the compound deficiency] results in decreased expression of NRF1 protein] (PMID 28477916)
- [sulforaphane affects the susceptibility to the compound] which affects the expression of NRP mRNA (PMID 30529165)
- the compound inhibits the reaction [the compound deficiency results in increased expression of NT5C3 mRNA] (PMID 22629407)
- [alpha,beta-methyleneadenosine 5'-diphosphate results in decreased activity of NT5E protein] inhibits the reaction [the compound deficiency results in increased abundance of Adenosine] (PMID 23437309)
- the compound inhibits the reaction [the compound deficiency results in increased expression of NUDT4 mRNA] (PMID 22629407)
- [sulforaphane affects the susceptibility to the compound] which affects the expression of NUMBL mRNA (PMID 30529165)
- [sulforaphane affects the susceptibility to the compound] which affects the expression of NUP160 mRNA (PMID 30529165)
- the compound inhibits the reaction [the compound deficiency results in decreased expression of NUP43 mRNA] (PMID 22629407)
- the compound inhibits the reaction [the compound deficiency results in increased expression of NXPE2 mRNA] (PMID 22629407)
- [the compound deficiency co-treated with Blood Glucose deficiency] results in decreased expression of OCLN mRNA (PMID 31816286)
- [the compound deficiency co-treated with Blood Glucose deficiency] results in decreased expression of OCLN protein (PMID 31816286)
- zafirlukast inhibits the reaction [[the compound deficiency co-treated with Blood Glucose deficiency] results in decreased expression of OCLN mRNA] (PMID 31816286)
- zafirlukast inhibits the reaction [[the compound deficiency co-treated with Blood Glucose deficiency] results in decreased expression of OCLN protein] (PMID 31816286)
- the compound inhibits the reaction [the compound deficiency results in increased expression of OSBPL1A mRNA] (PMID 22629407)
- the compound inhibits the reaction [the compound deficiency results in increased expression of OTUD5 mRNA] (PMID 22629407)
- [sulforaphane affects the susceptibility to the compound] which affects the expression of PANK4 mRNA (PMID 30529165)
- [sulforaphane affects the susceptibility to the compound] which affects the expression of PARP2 mRNA (PMID 30529165)
- the compound inhibits the reaction [the compound deficiency results in increased expression of PBRM1 mRNA] (PMID 22629407)
- [sulforaphane affects the susceptibility to the compound] which affects the expression of PCNP mRNA (PMID 30529165)
- Simvastatin inhibits the reaction [the compound deficiency results in increased expression of PDE4B mRNA] (PMID 16373842)
- Simvastatin inhibits the reaction [the compound deficiency results in increased expression of PDGFB mRNA] (PMID 16373842)
- the compound deficiency results in increased expression of and results in increased activity of PDGFRB protein (PMID 19520921)
- Rosiglitazone inhibits the reaction [the compound deficiency results in increased expression of and results in increased activity of PDGFRB protein] (PMID 19520921)
- PEX11A gene mutant form results in decreased metabolism of the compound (PMID 30585412)
- [sulforaphane affects the susceptibility to the compound] which affects the expression of PGP mRNA (PMID 30529165)
- the compound inhibits the reaction [the compound deficiency results in increased expression of PHF8 mRNA] (PMID 22629407)
- [sulforaphane affects the susceptibility to the compound] which affects the expression of PI4KB mRNA (PMID 30529165)
- [sulforaphane affects the susceptibility to the compound] which affects the expression of PIK3C2A mRNA (PMID 30529165)
- peoniflorin promotes the reaction [[Blood Glucose deficiency co-treated with the compound deficiency] results in increased phosphorylation of PIK3R1 protein] (PMID 29560022)
- [Blood Glucose deficiency co-treated with the compound deficiency] results in increased expression of PINK1 protein (PMID 28477916)
- genipin inhibits the reaction [[Blood Glucose deficiency co-treated with the compound deficiency] results in increased expression of PINK1 protein] (PMID 28477916)
- the compound deficiency promotes the reaction [PLAU protein results in increased activity of PLG protein] (PMID 12485432)
- sulforaphane promotes the reaction [the compound results in increased expression of PLN protein] (PMID 30529165)
- PLPP3 gene mutant form results in decreased metabolism of the compound (PMID 28982073)
- [sulforaphane affects the susceptibility to the compound] which affects the expression of PMEPA1 mRNA (PMID 30529165)
- POSTN gene mutant form inhibits the reaction [the compound results in increased expression of POSTN mRNA] (PMID 22363622, 22363622)
- POSTN gene mutant form results in decreased susceptibility to the compound (PMID 22363622)
- [Resveratrol co-treated with the compound deficiency] results in increased expression of PPARA mRNA (PMID 21113404)
- Rosiglitazone inhibits the reaction [the compound deficiency results in decreased expression of PPARA mRNA] (PMID 21113404)
- bazedoxifene affects the reaction [the compound deficiency affects the expression of PPARG protein] (PMID 28859903)
- [Dexamethasone co-treated with the compound deficiency] results in increased expression of PPARG mRNA alternative form (PMID 16814746)
- [Resveratrol co-treated with the compound deficiency] results in increased expression of PPARG protein (PMID 21113404)
- Rosiglitazone inhibits the reaction [the compound deficiency results in decreased expression of PPARG mRNA] (PMID 21531777)
- Rosiglitazone inhibits the reaction [the compound deficiency results in decreased expression of PPARG protein] (PMID 21531777)
- [Blood Glucose deficiency co-treated with the compound deficiency] results in decreased expression of PPARGC1A protein (PMID 28477916)
- genipin inhibits the reaction [[Blood Glucose deficiency co-treated with the compound deficiency] results in decreased expression of PPARGC1A protein] (PMID 28477916)
- Rosiglitazone inhibits the reaction [the compound deficiency results in decreased expression of PPARGC1A mRNA] (PMID 21113404)
- sirtinol inhibits the reaction [genipin inhibits the reaction [[Blood Glucose deficiency co-treated with the compound deficiency] results in decreased expression of PPARGC1A protein]] (PMID 28477916)
- the compound inhibits the reaction [the compound deficiency results in increased expression of PPM1A mRNA] (PMID 22629407)
- the compound inhibits the reaction [the compound deficiency results in increased expression of PPM1B mRNA] (PMID 22629407)
- the compound inhibits the reaction [the compound deficiency results in increased expression of PPP1CB mRNA] (PMID 22629407)
- [sulforaphane affects the susceptibility to the compound] which affects the expression of PRDM4 mRNA (PMID 30529165)
- the compound inhibits the reaction [the compound deficiency results in increased expression of PRDX2 mRNA] (PMID 22629407)
- PRDX6 protein affects the susceptibility to the compound (PMID 20627125)
- Hydrogen Peroxide inhibits the reaction [Rotenone inhibits the reaction [the compound deficiency results in increased activity of PRKCE protein]] (PMID 17087917)
- myxothiazol inhibits the reaction [the compound deficiency results in increased activity of PRKCE protein] (PMID 17087917)
- PRKCE gene mutant form results in decreased susceptibility to the compound deficiency (PMID 18638544)
- PRKCE protein affects the reaction [the compound deficiency results in increased abundance of Calcium] (PMID 17087917)
- Rotenone inhibits the reaction [the compound deficiency results in increased activity of PRKCE protein] (PMID 17087917)
- [Blood Glucose deficiency co-treated with the compound deficiency] results in decreased expression of PRKN protein (PMID 28477916)
- genipin inhibits the reaction [[Blood Glucose deficiency co-treated with the compound deficiency] results in decreased expression of PRKN protein] (PMID 28477916)
- sirtinol inhibits the reaction [genipin inhibits the reaction [[Blood Glucose deficiency co-treated with the compound deficiency] results in decreased expression of PRKN protein]] (PMID 28477916)
- the compound inhibits the reaction [the compound deficiency results in increased expression of PRNP mRNA] (PMID 22629407)
- [sulforaphane affects the susceptibility to the compound] which affects the expression of PRPS2 mRNA (PMID 30529165)
- [sulforaphane affects the susceptibility to the compound] which affects the expression of PSMC3IP mRNA (PMID 30529165)
- [the compound deficiency co-treated with Melatonin] results in decreased expression of PSMD3 protein (PMID 31325559)
- [sulforaphane affects the susceptibility to the compound] which affects the expression of PSMD3 mRNA (PMID 30529165)
- the compound inhibits the reaction [the compound deficiency results in increased expression of PSME4 mRNA] (PMID 22629407)
- the compound inhibits the reaction [the compound deficiency results in increased expression of PTBP3 mRNA] (PMID 22629407)
- cyclopamine inhibits the reaction [[the compound deficiency co-treated with Glucose deficiency] results in increased expression of PTCH1 protein] (PMID 27481074)
- [the compound deficiency co-treated with Glucose deficiency] results in increased expression of PTCH1 protein (PMID 27481074)
- SHH protein affects the reaction [[the compound deficiency co-treated with Glucose deficiency] results in increased expression of PTCH1 protein] (PMID 27481074)
- Rosiglitazone inhibits the reaction [the compound deficiency results in decreased expression of PTEN protein] (PMID 19520921)
- PTGDS gene mutant form results in decreased susceptibility to the compound deficiency (PMID 23973622)
- [the compound deficiency co-treated with Blood Glucose deficiency] results in increased expression of PTGS2 mRNA (PMID 19640911)
- [the compound deficiency co-treated with Glucose deficiency] results in increased expression of PTGS2 protein (PMID 16395278)
- SOD1 protein promotes the reaction [[the compound deficiency co-treated with Glucose deficiency] results in increased expression of PTGS2 protein] (PMID 16395278)
- [sulforaphane affects the susceptibility to the compound] which affects the expression of PTOV1 mRNA (PMID 30529165)
- [sulforaphane affects the susceptibility to the compound] which affects the expression of PTPA mRNA (PMID 30529165)
- [the compound deficiency co-treated with Blood Glucose deficiency] results in increased expression of PTX3 mRNA (PMID 19640911)
- [sulforaphane affects the susceptibility to the compound] which affects the expression of PUS7 mRNA (PMID 30529165)
- the compound promotes the reaction [the compound deficiency results in increased expression of PYCR1 mRNA] (PMID 22629407)
- [sulforaphane affects the susceptibility to the compound] which affects the expression of PYGB mRNA (PMID 30529165)
- [sulforaphane affects the susceptibility to the compound] which affects the expression of RAB2B mRNA (PMID 30529165)
- [sulforaphane affects the susceptibility to the compound] which affects the expression of RAB3D mRNA (PMID 30529165)
- [sulforaphane affects the susceptibility to the compound] which affects the expression of RAE1 mRNA (PMID 30529165)
- the compound inhibits the reaction [the compound deficiency results in increased expression of RANBP10 mRNA] (PMID 22629407)
- [RAPGEF3 protein affects the susceptibility to Dietary Fats] which affects the metabolism of the compound (PMID 27381457)
- the compound inhibits the reaction [the compound deficiency results in increased expression of RB1 mRNA] (PMID 22629407)
- [sulforaphane affects the susceptibility to the compound] which affects the expression of RBBP9 mRNA (PMID 30529165)
- the compound inhibits the reaction [the compound deficiency results in increased expression of RBM33 mRNA] (PMID 22629407)
- the compound inhibits the reaction [the compound deficiency results in decreased expression of RDH14 mRNA] (PMID 22629407)
- [Blood Glucose deficiency co-treated with the compound deficiency] results in increased acetylation of RELA protein (PMID 31283913)
- N-(N-(3,5-difluorophenacetyl)alanyl)phenylglycine tert-butyl ester inhibits the reaction [the compound deficiency affects the localization of RELA protein modified form] (PMID 24223152)
- N-(N-(3,5-difluorophenacetyl)alanyl)phenylglycine tert-butyl ester inhibits the reaction [the compound deficiency results in increased expression of RELA protein] (PMID 24223152)
- [the compound deficiency co-treated with Glucose deficiency] results in increased activity of and affects the localization of RELA protein (PMID 21925195)
- [the compound deficiency co-treated with Glucose deficiency] results in increased activity of RELA protein (PMID 16395278)
- [the compound deficiency co-treated with Glucose deficiency] results in increased expression of RELA protein (PMID 16395278)
- Prodigiosin inhibits the reaction [[the compound deficiency co-treated with Glucose deficiency] affects the localization of RELA protein] (PMID 21925195)
- prolinedithiocarbamate inhibits the reaction [[the compound deficiency co-treated with Glucose deficiency] affects the localization of RELA protein] (PMID 21925195)
- [Quercetin co-treated with the compound] results in decreased expression of RELA protein (PMID 29432836)
- RELA protein modified form promotes the reaction [[Glucose deficiency co-treated with the compound deficiency] results in increased expression of SLC11A2 mRNA alternative form] (PMID 22666436)
- RELA protein promotes the reaction [[Glucose deficiency co-treated with the compound deficiency] results in increased expression of SLC11A2 mRNA alternative form] (PMID 22666436)
- sodium bisulfide inhibits the reaction [[Blood Glucose deficiency co-treated with the compound deficiency] results in increased acetylation of RELA protein] (PMID 31283913)
- sulforaphane inhibits the reaction [the compound results in increased activity of RELA protein] (PMID 30529165)
- [sulforaphane affects the susceptibility to the compound] which affects the expression of REM1 mRNA (PMID 30529165)
- [sulforaphane affects the susceptibility to the compound] which affects the expression of REV1 mRNA (PMID 30529165)
- the compound inhibits the reaction [the compound deficiency results in increased expression of RFK mRNA] (PMID 22629407)
- [sulforaphane affects the susceptibility to the compound] which affects the expression of RHO mRNA (PMID 30529165)
- 1,2-Dihydroxybenzene-3,5-Disulfonic Acid Disodium Salt inhibits the reaction [the compound results in increased activity of RHOA protein] (PMID 21439370)
- the compound inhibits the reaction [the compound deficiency results in increased expression of RMND5A mRNA] (PMID 22629407)
- [sulforaphane affects the susceptibility to the compound] which affects the expression of RNF103 mRNA (PMID 30529165)
- the compound inhibits the reaction [the compound deficiency results in increased expression of RNF11 mRNA] (PMID 22629407)
- the compound inhibits the reaction [the compound deficiency results in increased expression of RNF14 mRNA] (PMID 22629407)
- the compound inhibits the reaction [the compound deficiency results in increased expression of RNF20 mRNA] (PMID 22629407)
- Melatonin inhibits the reaction [the compound deficiency results in increased expression of RPL3 protein] (PMID 31325559)
- the compound inhibits the reaction [the compound deficiency results in decreased expression of RPL7L1 mRNA] (PMID 22629407)
- [Iron co-treated with the compound] binds to RRM2 protein (PMID 16829694)
- [Resveratrol co-treated with the compound deficiency] results in increased expression of RXRA mRNA (PMID 21113404)
- [3-amino-4-(3-hexylphenylamino)-4-oxobutylphosphonic acid results in decreased activity of S1PR1 protein] which results in decreased susceptibility to the compound deficiency (PMID 23043544)
- [sulforaphane affects the susceptibility to the compound] which affects the expression of S1PR1 mRNA (PMID 30529165)
- the compound inhibits the reaction [the compound deficiency results in increased expression of SCOC mRNA] (PMID 22629407)
- [sulforaphane affects the susceptibility to the compound] which affects the expression of SDE2 mRNA (PMID 30529165)
- the compound inhibits the reaction [sulforaphane results in increased expression of SDHB protein] (PMID 30529165)
- the compound inhibits the reaction [the compound deficiency results in increased expression of SEC23A mRNA] (PMID 22629407)
- N-(oxo-5,6-dihydrophenanthridin-2-yl)-N,N-dimethylacetamide hydrochloride inhibits the reaction [[the compound deficiency co-treated with Blood Glucose deficiency] results in increased expression of SELE mRNA] (PMID 16865091)
- [the compound deficiency co-treated with Blood Glucose deficiency] results in increased expression of SELE mRNA (PMID 16865091)
- the compound inhibits the reaction [the compound deficiency results in increased expression of SELENOK mRNA] (PMID 22629407)
- [sulforaphane affects the susceptibility to the compound] which affects the expression of SEMA3F mRNA (PMID 30529165)
- [the compound deficiency co-treated with Blood Glucose deficiency] results in increased expression of SEPTIN4 protein (PMID 35258167)
- the compound inhibits the reaction [the compound deficiency results in increased expression of SERINC1 mRNA] (PMID 22629407)
- the compound inhibits the reaction [the compound deficiency results in increased expression of SERINC3 mRNA] (PMID 22629407)
- sulforaphane inhibits the reaction [the compound deficiency results in increased expression of SERPINE1 protein] (PMID 30096613)
- [sulforaphane affects the susceptibility to the compound] which affects the expression of SESTD1 mRNA (PMID 30529165)
- [sulforaphane affects the susceptibility to the compound] which affects the expression of SF3B5 mRNA (PMID 30529165)
- the compound inhibits the reaction [the compound deficiency results in increased expression of SH3GLB1 mRNA] (PMID 22629407)
- [the compound deficiency co-treated with Glucose deficiency] results in increased expression of and results in increased secretion of SHH protein (PMID 27481074)
- [the compound deficiency co-treated with Glucose deficiency] results in increased expression of SHH mRNA (PMID 27481074)
- polydatin promotes the reaction [[the compound deficiency co-treated with Glucose deficiency] results in increased expression of and results in increased secretion of SHH protein] (PMID 27481074)
- SHH protein affects the reaction [[the compound deficiency co-treated with Glucose deficiency] results in increased expression of SMO protein] (PMID 27481074)
- [Blood Glucose deficiency co-treated with the compound deficiency] results in decreased expression of SIRT1 protein (PMID 28477916)
- genipin inhibits the reaction [[Blood Glucose deficiency co-treated with the compound deficiency] results in decreased expression of SIRT1 protein] (PMID 28477916)
- icariin promotes the reaction [[the compound deficiency co-treated with Glucose deficiency] results in increased expression of SIRT1 mRNA] (PMID 19303870)
- icariin promotes the reaction [[the compound deficiency co-treated with Glucose deficiency] results in increased expression of SIRT1 protein] (PMID 19303870)
- Octreotide inhibits the reaction [[[the compound deficiency co-treated with Blood Glucose deficiency] co-treated with [the compound co-treated with Blood Glucose]] results in decreased expression of SIRT1 mRNA] (PMID 35307376)
- [[the compound deficiency co-treated with Blood Glucose deficiency] co-treated with [the compound co-treated with Blood Glucose]] results in decreased expression of SIRT1 mRNA (PMID 35307376)
- [the compound deficiency co-treated with Glucose deficiency] results in increased expression of SIRT1 mRNA (PMID 19303870)
- [the compound deficiency co-treated with Glucose deficiency] results in increased expression of SIRT1 protein (PMID 19303870)
- [the compound deficiency co-treated with the compound] results in decreased expression of SIRT1 mRNA (PMID 35307376)
- [Resveratrol co-treated with the compound deficiency] results in increased expression of SIRT1 mRNA (PMID 21113404)
- [Rosiglitazone co-treated with the compound deficiency] results in increased expression of SIRT1 protein (PMID 21113404)

Compound: Oxygen (MeSH D010100)
